# MTF1 (metal regulatory transcription factor 1)

Organism: Homo sapiens
Source: CollecTRI
Content: signed transcription factor to target gene interactions collected from curated and text-mined resources

Activated targets (8):
- GCLC (glutamate-cysteine ligase catalytic subunit): ExTRI, GEREDB, GOA, SIGNOR, TRRUST; PMID 15378601, 9582278
- MT2A (metallothionein 2A): ExTRI, GEREDB; PMID 11746217, 12716893, 17363595, 9084098
- MT1A (metallothionein 1A): ExTRI, NTNU curated; PMID 10605938, 10952993, 11230134, 11444530, 12417732, 12716893, 12764133, 14627804, 14998373, 15142038, 16615093, 16847313 and 7 more
- SOD1 (superoxide dismutase 1): GEREDB, SIGNOR, TRRUST; PMID 15378601
- DNMT1 (DNA methyltransferase 1): ExTRI, NTNU curated; PMID 22362755
- MCAT (malonyl-CoA-acyl carrier protein transacylase): ExTRI, SIGNOR, TRRUST; PMID 10026134, 10605938, 11551972, 12716893, 15378601, 16423564, 17363595, 18023887, 18230604, 20979157, 21870250, 23374901
- PRNP (prion protein (Kanno blood group)): TRRUST; PMID 18990686
- CDC25C (cell division cycle 25C): ExTRI, NTNU curated; PMID 21138961

Repressed targets (2):
- HSPA1A (heat shock protein family A (Hsp70) member 1A): ExTRI, GEREDB; PMID 16460681
- SLC39A10 (solute carrier family 39 member 10): ExTRI, GEREDB; PMID 16221973, 21738690

Targets with no sign in the literature, counted as activated by default (23):
- SNCB (synuclein beta): ExTRI, TRRUST; PMID 21386983
- HSPA4 (heat shock protein family A (Hsp70) member 4): ExTRI; PMID 12805380
- CSRP1 (cysteine and glycine rich protein 1): ExTRI; PMID 16221973
- ACO1 (aconitase 1): TRRUST; PMID 16886906
- SLC39A11 (solute carrier family 39 member 11): ExTRI; PMID 23643525
- GADD45G (growth arrest and DNA damage inducible gamma): ExTRI; PMID 12716893
- SLC30A2 (solute carrier family 30 member 2): ExTRI; PMID 20133611
- SLC30A1 (solute carrier family 30 member 1): ExTRI, NTNU curated; PMID 10952993, 12716893
- MTF1 (metal regulatory transcription factor 1): ExTRI; PMID 11005378
- FGFR1 (fibroblast growth factor receptor 1): ExTRI; PMID 23374901
- MT3 (metallothionein 3): ExTRI; PMID 21303554
- EDNRB (endothelin receptor type B): ExTRI; PMID 23035257
- NDRG1 (N-myc downstream regulated 1): GEREDB; PMID 16221973
- SLC40A1 (solute carrier family 40 member 1): ExTRI; PMID 20688958
- ABCC3 (ATP binding cassette subfamily C member 3): ExTRI; PMID 21738690
- SLC31A1 (solute carrier family 31 member 1): ExTRI; PMID 18990686
- NFIC (nuclear factor I C): ExTRI; PMID 11444530
- PGF (placental growth factor): ExTRI, TRRUST; PMID 11289150, 19022893, 19956853
- INS (insulin): ExTRI; PMID 20599947
- ZAP70 (zeta chain of T cell receptor associated protein kinase 70): ExTRI; PMID 21138961
- SOCS3 (suppressor of cytokine signaling 3): ExTRI; PMID 23026491
- SELENOW (selenoprotein W): ExTRI; PMID 16221973
- HAMP (hepcidin antimicrobial peptide): GEREDB; PMID 20026331
